# The Cadhesin (CDH) Family (TC 8.A.204)

Transporter Classification Database family. Class 8: Accessory Factors Involved in Transport; subclass 8.A: Auxiliary transport proteins. 7 transport systems.

8.A.204.1.1  E-cadherin of 882 aas and probably 2 TMSs, one N-terminal and one near the C-terminus of the protein. It shuffles between the plasma membrane and the nuclear membrane (Lessey et al. 2022).
  Example: CDH-1 of Homo sapiens
  Protein: CDH1 (P12830) - Cadherin-1 - Homo sapiens (Human) - 1 TMS - Cell junction

8.A.204.1.2  Cadherin-22 isoform X1 of 856 aas and probably two TMSs, one N-terminal and one near the C-terminus (residues 665 to 685).
  Example: CADH of Mauremys reevesii (Reeves's turtle)
  Protein: XP_039354163.1 - cadherin-22 isoform X1 - Mauremys reevesii - 2 TMS

8.A.204.1.3  Desmoglein-1 of 1050 aas and 2 TMSs, one N-terminal and one at residues 550 - 570. Epidermal stratification requires retromer-mediated desmoglein-1 recycling (Hegazy et al. 2022).
  Example: Desmoglein-1 of Equus asinus (ass)
  Protein: XP_014700841.2 - desmoglein-1 - Equus asinus - 1 TMS

8.A.204.1.4  Cadherin-like protein 26 of 825 aas with two TMSs, one N-terminal and one at residues 595 - 615.
  Example: CDH26 of Girardinichthys multiradiatus
  Protein: XP_047245325.1 - cadherin-like protein 26 - Girardinichthys multiradiatus - 2 TMS

8.A.204.1.5  Desmocollin-2, DSC2, of 901 aas with two TMSs, one N-terminal and the other at residue position 710. It is a component of intercellular desmosome junctions and is involved in the interaction of plaque proteins and intermediate filaments mediating cell-cell adhesion. It may contribute to epidermal cell positioning (stratification) by mediating differential adhesiveness between cells that express different isoforms. It is alterred in amounts following acute kidney injury following Covid-19 infection (Paranjpe et al. 2023). In addition to other members of family 8.A.204, it contains a domain homologous to those in cadherin (TC# 9.A.14.6.4) and protocadherin (TC# 1.A.17.4.13). Cardiomyopathy-related desmocollin-2 prodomain variants affect the intracellular cadherin transport and processing (Pohl et al. 2023).
  Example: Desmocollin-2 of Homo sapiens
  Protein: DSC2 (Q02487) - Desmocollin-2 - Homo sapiens (Human) - 1 TMS - Cell membrane / Single-pass type I membrane protein

8.A.204.1.6  Cadherin-18, CDH18, isoform 1 preproprotein of 790 aas and 2 TMSs, one N-terminal and one at residues 620 - 645. Celiac disease (CD) is a complex immune disease that affects duodenal mucosa, and CDH18 is present in lower amounts in diseased people.
  Example: CDH18 of Homo sapiens
  Protein: NP_001336488.1 - cadherin-18 isoform 1 preproprotein - Homo sapiens - 1 TMS

8.A.204.1.7  Desmoglein-3, Dsg3 (CDHF6) of 999 aas. It is a omponent of intercellular desmosome junctions and is involved in the interaction of plaque proteins and intermediate filaments mediating cell-cell adhesion. Gold nanoclusters (AuNCs) conjugated with Dsg-3 antibodies form Au-Dsg-3 through a coupling reaction (Zhang et al. 2024).
  Protein: DSG3 (P32926) - Desmoglein-3 - Homo sapiens (Human) - 2 TMS - Cell membrane / Single-pass type I membrane protein